Glycolysis/Gluconeogenesis in Escherichia coli str. K-12 substr. MG1655
Subsystem of iJR904, a genome-scale metabolic model of Escherichia coli str. K-12 substr. MG1655. It holds 18 reactions and 29 genes.

1. Enolase (ENO), EC 4.2.1.11
   D-Glycerate 2-phosphate ⇌ H2O + Phosphoenolpyruvate  (cytosol)
   Genes: eno [b2779]

2. Pyruvate kinase (PYK), EC 2.7.1.40
   ADP + H+ + Phosphoenolpyruvate → ATP + Pyruvate  (cytosol)
   Genes: pykA [b1854] or pykF [b1676]

3. Phosphoenolpyruvate synthase (PPS), EC 2.7.9.2
   ATP + H2O + Pyruvate → AMP + 2 H+ + Phosphoenolpyruvate + Phosphate  (cytosol)
   Genes: ppsA [b1702]

4. Pyruvate dehydrogenase (PDH), EC 1.8.1.4, 1.2.1.51, 1.2.4.1, 2.3.1.12
   Coenzyme A + Nicotinamide adenine dinucleotide + Pyruvate → Acetyl-CoA + CO2 + Nicotinamide adenine dinucleotide - reduced  (cytosol)
   Genes: aceE [b0114] and lpd [b0116] and aceF [b0115]

5. Phosphoglycerate mutase (PGM), EC 5.4.2.1, 5.4.2.11, 5.4.2.12
   D-Glycerate 2-phosphate ⇌ 3-Phospho-D-glycerate  (cytosol)
   Genes: gpmM [b3612] or ytjC [b4395] or gpmA [b0755]

6. Phosphoglycerate kinase (PGK), EC 2.7.2.3
   3-Phospho-D-glycerate + ATP ⇌ 3-Phospho-D-glyceroyl phosphate + ADP  (cytosol)
   Genes: pgk [b2926]

7. Glyceraldehyde-3-phosphate dehydrogenase (GAPD), EC 1.2.1.12, 1.2.1.59
   Glyceraldehyde 3-phosphate + Nicotinamide adenine dinucleotide + Phosphate ⇌ 3-Phospho-D-glyceroyl phosphate + H+ + Nicotinamide adenine dinucleotide - reduced  (cytosol)
   Genes: (gapC [b1417] and gapC [b1416]) or gapA [b1779]

8. Fructose-bisphosphatase (FBP), EC 3.1.3.11
   D-Fructose 1,6-bisphosphate + H2O → D-Fructose 6-phosphate + Phosphate  (cytosol)
   Genes: fbp [b4232]

9. Fructose 6-phosphate aldolase (F6PA), EC 4.1.2
   D-Fructose 6-phosphate ⇌ Dihydroxyacetone + Glyceraldehyde 3-phosphate  (cytosol)
   Genes: fsaA [b0825] or fsaB [b3946]

10. Fructose-bisphosphate aldolase (FBA), EC 4.1.2.13
   D-Fructose 1,6-bisphosphate ⇌ Dihydroxyacetone phosphate + Glyceraldehyde 3-phosphate  (cytosol)
   Genes: ydjI [b1773] or fbaA [b2925] or fbaB [b2097]

11. Triose-phosphate isomerase (TPI), EC 5.3.1.1
   Dihydroxyacetone phosphate ⇌ Glyceraldehyde 3-phosphate  (cytosol)
   Genes: tpiA [b3919]

12. Glucose-6-phosphate isomerase (PGI), EC 5.3.1.9
   D-Glucose 6-phosphate ⇌ D-Fructose 6-phosphate  (cytosol)
   Genes: pgi [b4025]

13. Phosphofructokinase (PFK), EC 2.7.1.11
   ATP + D-Fructose 6-phosphate → ADP + D-Fructose 1,6-bisphosphate + H+  (cytosol)
   Genes: pfkA [b3916] or pfkB [b1723]

14. Glucose-1-phosphatase (G1PP), EC 3.1.3.10
   D-Glucose 1-phosphate + H2O → D-Glucose + Phosphate  (cytosol)
   Genes: agp [b1002]

15. Hexokinase (D-glucose:ATP) (HEX1), EC 2.7.1.1, 2.7.1.2
   ATP + D-Glucose → ADP + D-Glucose 6-phosphate + H+  (cytosol)
   Genes: glk [b2388]

16. Glycogen synthase (ADPGlc) (GLCS1), EC 2.4.1.21
   ADPglucose → ADP + Glycogen + H+  (cytosol)
   Genes: glgA [b3429]

17. Glycogen phosphorylase (GLCP)
   Glycogen + Phosphate → D-Glucose 1-phosphate  (cytosol)
   Genes: glgP [b3428] or malP [b3417]

18. Glucose-1-phosphate adenylyltransferase (GLGC), EC 2.7.7.27
   ATP + D-Glucose 1-phosphate + H+ → ADPglucose + Diphosphate  (cytosol)
   Genes: glgC [b3430]

Genes: eno, fbp, agp, gapC, gapA, glgA, glgC, glgP, malP, glk, fsaA, fsaB, ydjI, fbaA, fbaB, pgi, pgk, gpmM, ytjC, gpmA, pykA, pykF, ppsA, aceE, lpd, aceF, pfkA, pfkB, tpiA